Pathway figure: Model for cell cycle regulation by the PI3K/PKB/Forkhead pathway
Paper: Control of Cell Cycle Exit and Entry by Protein Kinase B-Regulated Forkhead Transcription Factors. Geert J. P. L. Kops, et al. Mol Cell Biol. 2002 Apr;22(7):2025-2036. PMC133681, F9
Text mining of the figure suggests these Homo sapiens genes: RBL2, NOLC1, RAB3GAP1, FH, WARS1, CDKN1B, AKT1, PTK2B, PIK3CA, PIK3CB, PIK3CD, PIK3CG, PIK3R3, PIK3R4, PIK3R5, PIK3R6, PIK3R1, PIK3R2

Caption: Model for cell cycle regulation by the PI3K/PKB/Forkhead pathway. When cells do not receive growth factors in early G1, PKB is not activated and Forkheads (FH) remain active. This results in upregulation of the genes for p27kip1 and p130 along with yet unidentified target genes, leading to cell cycle exit in nonhematopoietic cells and, with the additional regulation of the Bim and FasL gene products, to apoptosis in hematopoietic cells. Subsequent activation of PKB through receptor tyrosine kinases (RTK) leads to phosphorylation of FH (indicated by the circled p) and inactivation of Forkheads by nuclear exclusion and therefore to cell cycle reentry via downregulation of the Forkhead cell cycle-regulatory target genes. See the text for further details.
